AMP biosynthesis via salvage pathway in Pseudomonas paraeruginosa (strain DSM 24068 / PA7) (Pseudomonas aeruginosa (strain PA7))

Class: Purine metabolism

Sub-pathway: AMP from ADP
Step 1 of 1: Adenylate kinase, gene adk (PSPA7_1452), UniProt A6V1A1, EC 2.7.4.3
  AMP + ATP = 2 ADP [RHEA:12973]
  Location: Cytoplasm
  Function: Catalyzes the reversible transfer of the terminal phosphate group between ATP and AMP. Plays an important role in cellular energy homeostasis and in adenine nucleotide metabolism.
  Evidence for the pathway: by sequence model

Sub-pathway: AMP from adenine
Step 1 of 1: Adenine phosphoribosyltransferase, gene apt (PSPA7_3789), UniProt A6V7V8, EC 2.4.2.7
  AMP + diphosphate = 5-phospho-alpha-D-ribose 1-diphosphate + adenine [RHEA:16609]
  Location: Cytoplasm
  Evidence for the pathway: by sequence model
